tianeptine
Homo sapiens, Comparative Toxicogenomics Database, MeSH C050504

Tianeptine results in increased expression of mRNA:
- IGFBP1, SREBF1 (PMID 27089845)

Tianeptine results in decreased expression of mRNA:
- ANGPTL3 (PMID 27089845)

Tianeptine results in increased activity of protein:
- OPRM1 (PMID 32734307)

Interactions in context:
- tianeptine binds to and results in decreased activity of SLC6A4 protein (PMID 16272152)

Effects on cell and tissue processes:
- tianeptine results in increased lipid biosynthetic process, in Hepatocytes, Cell Line, Tumor (PMID 27089845)
- Glutathione inhibits the reaction [tianeptine results in increased protein modification process], in Liver, Microsomes (PMID 2383287)
- [NADP co-treated with Oxygen] promotes the reaction [tianeptine results in increased protein modification process], in Liver, Microsomes (PMID 2383287)
- Piperonyl Butoxide inhibits the reaction [tianeptine results in increased protein modification process], in Liver, Microsomes (PMID 2383287)
- Proadifen inhibits the reaction [tianeptine results in increased protein modification process], in Liver, Microsomes (PMID 2383287)
- tianeptine results in increased protein modification process, in Liver, Microsomes (PMID 2383287)
- Troleandomycin inhibits the reaction [tianeptine results in increased protein modification process], in Liver, Microsomes (PMID 2383287)
- [[NADP co-treated with Oxygen] results in increased xenobiotic catabolic process] which results in increased metabolism of tianeptine, in Liver, Microsomes (PMID 2383287)
